leukotriene biosynthesis (MetaCyc pathway; reactions matched in BKMS-react)

- leukotriene-C4 synthase (EC 4.4.1.20) [Homo sapiens GSTM4, LTC4S, MGST2, MGST3; Mus musculus Gstm4, Ltc4s, Mgst2, Mgst3]: leukotriene C4 = leukotriene A4 + glutathione
   note: natural substrates
   ids: KEGG R03059; MetaCyc LEUKOTRIENE-C4-SYNTHASE-RXN; SABIO-RK 8569; BRENDA BR48007
- gamma-glutamyltransferase (EC 2.3.2.2) [Homo sapiens GGT1, GGT3P, GGT5, GGT6, GGT7; Mus musculus Ggt1, Ggt5, Ggt6, Ggt7; Saccharomyces cerevisiae S288C ECM38; Escherichia coli K-12 ggt; Arabidopsis thaliana GGT1, GGT2, GGT3; Bacillus subtilis subsp. subtilis str. 168 ggt, ywrD]: leukotriene C4 + proteinogenic amino acid = alpha-(gamma-L-glutamyl)-L-amino acid + leukotriene D4
   note: natural substrates, generic, protein
   ids: MetaCyc RXN66-336
- arachidonate 5-lipoxygenase (EC 1.13.11.34) [Homo sapiens ALOX5; Mus musculus Alox5]: arachidonate + O2 = (6E,8Z,11Z,14Z)-(5S)-5-hydroperoxyicosa-6,8,11,14-tetraenoate
   note: first step of two-step reaction (R08527, R01595+R03058)   subsequently R03058; natural substrates
   ids: KEGG R01595; MetaCyc ARACHIDONATE-5-LIPOXYGENASE-RXN; SABIO-RK 1744; BRENDA BR49525
- leukotriene-A4 hydrolase (EC 3.3.2.6) [Homo sapiens LTA4H; Mus musculus Lta4h]: leukotriene A4 + H2O = leukotriene B4
   note: natural substrates
   ids: KEGG R03057; MetaCyc LEUKOTRIENE-A4-HYDROLASE-RXN; SABIO-RK 2902; BRENDA BR48209
-  (EC 2.3.2); membrane dipeptidase (EC 3.4.13.19) [Homo sapiens DPEP1, DPEP2; Mus musculus Dpep1, Dpep2]: Leukotriene D4 + H2O <=> Leukotriene E4 + Glycine
   note: dipeptidase; natural substrates
   ids: KEGG R05055; MetaCyc RXN66-337
- arachidonate 5-lipoxygenase (EC 1.13.11.34) [Homo sapiens ALOX5; Mus musculus Alox5]: (6E,8Z,11Z,14Z)-(5S)-5-hydroperoxyicosa-6,8,11,14-tetraenoate = leukotriene A4 + H2O
   note: second step of two-step reaction (R08527, R01595+R03058)   following after R01595; The product of the second reaction, (7E,9E,11Z,14Z)-(5S,6S)-5,6 epoxyicosa-7,9,11,14-tetraenoate, is leukotriene A(4).; natural substrates
   ids: KEGG R03058; MetaCyc RXN-8647; BRENDA BR49526
Gene names in square brackets are Swiss-Prot proteins with that EC number.